C1b-C2a:O2b-*:C2b-C2b; C1b-C2x:*-*:C1b+C1y-C1x+C2y; C1y-C2y:*-*:C1b+C1z+C2y-C2x+C1z+C1y; C2a-C1x:*-C1z:C2y-C1y; C2c-C1z:*-C1x:C1a+C1b+C2b-C1a+C1x+C2b; C2y-C1y:*-*:C1x+C1y+C2a-C1x+C2y+C1x
KEGG reaction class RC02599 (atom-type changes at the reaction centre, the different atoms and the matched atoms)

Substrate-product pairs:
ent-Copalyl diphosphate / ent-Pimara-9(11),15-diene

Reactions:
ent-Copalyl diphosphate <=> ent-Pimara-9(11),15-diene + Diphosphate (R09681)
